EC 2.7.7.43: N-acylneuraminate cytidylyltransferase (BRENDA) (part 1 of 4)
Reaction: CTP + N-acetylneuraminate = diphosphate + CMP-N-acylneuraminate
Class: Transferases > Transferring phosphorus-containing groups > Nucleotidyltransferases
Synonyms: acylneuraminate cytidyltransferase, Cmas1, Cmas2, CMP sialate pyrophosphorylase, CMP-N-acetylneuraminate synthase, CMP-N-acetylneuraminate synthetase, CMP-N-acetylneuraminic acid synthase, CMP-N-acetylneuraminic acid synthetase, CMP-N-acylneuraminic acid synthetase, CMP-NANA synthetase, CMP-Neu5Ac synthetase, CMP-NeuAc synthetase, CMP-NeuNAc synthetase, CMP-Sia synthetase, CMP-Sia-syn, CMP-sialate synthase, CMP-sialate synthetase, CMP-sialic acid synthetase, CMP-sialic acid synthetase (CSS), CMP-sialic synthetase, CMPsialate pyrophosphorylase, CMPsialate synthase, CNS, CSS, cytidine 5'-monophosphate N-acetylneuraminic acid synthetase, cytidine 5'-monophospho-N-acetylneuraminic acid synthetase, cytidine 5'-monophosphosialic acid synthetase, cytidine 5-monophosphate N-acetylneuraminic acid synthetase, cytidine monophosphate sialic acid synthetase, cytidine monophosphate-N-acetylneuraminic acid synthetase, cytidine monophosphate-sialic acid synthetase, cytidine monophospho-sialic acid synthetase, cytidine monophosphoacetylneuraminic synthetase, cytidine monophosphosialate pyrophosphorylase, cytidine monophosphosialate synthetase, cytidyltransferase, acylneuraminate, cytidylyltransferase, acetylneuraminate, DmCSAS, hCSS, mCSS, N-Acetyl-neuraminic acid cytidylyltransferase, NmCSS, SaV CSS, sialate cytidylyltransferase, sialic acid cytidylyltransferase
MetaCyc pathways: CMP-2-keto-3-deoxy-D-glycero-D-galacto-nononate biosynthesis; CMP-N-acetylneuraminate biosynthesis I (eukaryotes); CMP-N-acetylneuraminate biosynthesis II (bacteria)
BRENDA pathways: metabolism of amino sugars and derivatives
KEGG pathways: Amino sugar and nucleotide sugar metabolism

Protein in Neisseria meningitidis: group B [Edwards 1992, Yu 2004]; neuA (P0A0Z8) (406Y) [Karwaski 2002, Gilbert 1997]; neuA (P0A0Z8) [Mosimann 2001, Horsfall 2010, Matthews 2020]; studied in [Knorst 2001, Bravo 2003, Mizanur 2008, Wong 2009, Li 2012]; serogroup B [Yu 2008]
Reaction and mechanism in Neisseria meningitidis: CTP + N-acetylneuraminate = diphosphate + CMP-N-acylneuraminate (typical ordered-sequential kinetic behaviour, enzyme does not bind N-acetylneuraminate in the absence of CTP) [Horsfall 2010]
Natural substrates and products in Neisseria meningitidis: CTP + N-acylneuraminate -> diphosphate + CMP-N-acylneuraminate (the enzyme is involved in the production of activated sialic acids) [Mosimann 2001]; CTP + N-acylneuraminate -> diphosphate + CMP-N-acylneuraminate [Mizanur 2008, Matthews 2020]; CTP + sialic acid -> CMP-sialic acid + diphosphate [Wong 2009]
Substrates and products in Neisseria meningitidis: CTP + N-acylneuraminate -> diphosphate + CMP-N-acylneuraminate [Edwards 1992, Karwaski 2002, Gilbert 1997, Mosimann 2001, Knorst 2001, Bravo 2003, Yu 2008]; CTP + N-glycolylneuraminate -> diphosphate + CMP-N-glycolylneuraminate [Gilbert 1997, Bravo 2003, Li 2012]; CDP + N-acetylneuraminate -> phosphate + CMP-N-acetylneuraminate (no activity with CDP) [Bravo 2003]; CTP + N-acylneuraminate => diphosphate + CMP-N-acylneuraminate [Bravo 2003]; TTP + N-acylneuraminate -> diphosphate + TMP-N-acylneuraminate (no activity with TTP) [Bravo 2003]; UTP + N-acylneuraminate -> diphosphate + UMP-N-acylneuraminate (no activity with UTP) [Bravo 2003]; CTP + (2S,4S,5R,6R)-6-((1R,2S)-3-azido-1,2-dihydroxy-propyl)-2,4,5-trihydroxy-6-methyl-tetrahydro-pyran-2-carboxylic acid -> diphosphate + CMP-(2S,4S,5R,6R)-6-((1R,2S)-3-azido-1,2-dihydroxy-propyl)-2,4,5-trihydroxy-6-methyl-tetrahydro-pyran-2-carboxylic acid [Yu 2004]; CTP + 3-deoxy-D-galacto-2-octulosonic acid -> diphosphate + CMP-3-deoxy-D-galacto-2-octulosonic acid [Yu 2004]; CTP + N-(N-benzyloxycarbonyl-glycyl)-muramic acid -> diphosphate + CMP-N-(N-benzyloxycarbonyl-glycyl)-muramic acid [Yu 2004]; CTP + N-acetylmuramic acid -> diphosphate + CMP-N-acetylmuramic acid [Yu 2004]; CTP + N-azidoacetylmuramic acid -> diphosphate + CMP-N-azidoacetylmuramic acid [Yu 2004]; CTP + N-azidomuramic acid -> diphosphate + CMP-N-azidomuramic acid [Yu 2004]; CTP + N-hydroxyacetylmuramic acid -> diphosphate + CMP-N-hydroxyacetylmuramic acid [Yu 2004]; CTP + N-hydroxymuramic acid -> diphosphate + CMP-N-hydroxymuramic acid [Yu 2004]; the enzyme is used for preparative synthesis of CMP-sialic acid derivatives in a one-pot two-enzyme system with EC 4.1.3.3 and EC 2.7.7.43 [Yu 2004]; CTP + (N-4-O-)diacetylneuraminic acid -> diphosphate + CMP-N-4-O-diacetylneuraminate ((N-4-O-)diacetylneuraminic acid is 46% effective compared to N-acylneuraminate) [Mizanur 2008]; does not accept N-glycolylneuraminic acid and triacetylneuraminic acid as substrates [Mizanur 2008]; CTP + 8-O-methyl-N-acetylneuraminate -> diphosphate + CMP-(8-O-methyl)-N-acetylneuraminate [Li 2012]; CTP + N-acetylneuraminate -> diphosphate + CMP-N-acetylneuraminate [Li 2012, Horsfall 2010]; CTP + N-methylglycolylneuraminate -> diphosphate + CMP-N-methylglycolylneuraminate [Li 2012]; no substrate: 2-keto-3-deoxy-D-glycero-D-galacto-nonulosonic acid, kcat/Km value is about 5000fold lower than that of N-acetylneuraminate [Horsfall 2010]
Metals and ions in Neisseria meningitidis: Mg2+ (required for activity) [Mizanur 2008]; Mn2+ (required for activity) [Mizanur 2008]; Mg2+ (enzyme recruits two Mg2+ ions during the catalytic cycle) [Horsfall 2010]; Mg2+ (preferred cofactor, 10 mM used in assay conditions) [Matthews 2020]
Activators (+) in Neisseria meningitidis: no necessity of including a sulfhydryl reagent, such as dithiothreitol, in the assay reaction [Horsfall 2010]
Inhibitors (-) in Neisseria meningitidis: CDP (1 mM, 37°C, pH 8.5, 15 min, 14% inhibition) [Wong 2009]; saturated sulfo-CDP (1 mM, 37°C, pH 8.5, 15 min, 55% inhibition) [Wong 2009]; saturated sulfo-UDP (1 mM, 37°C, pH 8.5, 15 min, 35% inhibition) [Wong 2009]; saturated sulfo-UDP ester (1 mM, 37°C, pH 8.5, 15 min, 24% inhibition) [Wong 2009]; sulfo-CDP (1 mM, 37°C, pH 8.5, 15 min, 47% inhibition) [Wong 2009]; sulfo-CTP (1 mM, 37°C, pH 8.5, 15 min, 39% inhibition) [Wong 2009]; sulfo-UDP (1 mM, 37°C, pH 8.5, 15 min, 6% inhibition) [Wong 2009]; sulfo-UTP (1 mM, 37°C, pH 8.5, 15 min, 33% inhibition) [Wong 2009]; 2-deoxy-2,3-dehydro-N-acetylneuraminic acid [Matthews 2020]; Ca2+ [Matthews 2020]
IC50 in Neisseria meningitidis: for CDP (1 mM, 37°C, pH 8.5, 15 min, 14% inhibition) [Wong 2009]; for saturated sulfo-UDP ester (1 mM, 37°C, pH 8.5, 15 min, 24% inhibition) [Wong 2009]; for sulfo-UTP (1 mM, 37°C, pH 8.5, 15 min, 33% inhibition) [Wong 2009]; for saturated sulfo-UDP (1 mM, 37°C, pH 8.5, 15 min, 35% inhibition) [Wong 2009]; for sulfo-CTP (1 mM, 37°C, pH 8.5, 15 min, 39% inhibition) [Wong 2009]; for sulfo-CDP (1 mM, 37°C, pH 8.5, 15 min, 47% inhibition) [Wong 2009]; for saturated sulfo-CDP (1 mM, 37°C, pH 8.5, 15 min, 55% inhibition) [Wong 2009]; for sulfo-UDP (1 mM, 37°C, pH 8.5, 15 min, 6% inhibition) [Wong 2009]; 0.13 mM for 2-deoxy-2,3-dehydro-N-acetylneuraminic acid (at pH 8.5 and 37°C) [Matthews 2020]; 8.8 mM for Ca2+ (at pH 8.5 and 37°C) [Matthews 2020]
KM in Neisseria meningitidis: 0.34 mM for N-acetylneuraminate (pH 8.5, 37°C) [Gilbert 1997]; 2.6 mM for N-glycolylneuraminate (pH 8.5, 37°C) [Gilbert 1997]; 0.31 mM for CTP [Mizanur 2008]; 0.34 mM for N-acylneuraminate [Mizanur 2008]; 0.1 mM for N-acetylneuraminate (mutant S81R, pH 8.5, 37°C) [Li 2012]; 0.22 mM for N-acetylneuraminate (wild-type, pH 8.5, 37°C) [Li 2012]; 0.22 mM for CTP (mutant S81R, pH 8.5, 37°C) [Li 2012]; 0.59 mM for CTP (wild-type, pH 8.5, 37°C) [Li 2012]; 1.5 mM for 8-O-methyl-N-acetylneuraminate (mutant S81R, pH 8.5, 37°C) [Li 2012]; 2 mM for N-methylglycolylneuraminate (wild-type, pH 8.5, 37°C) [Li 2012]; 4 mM for N-glycolylneuraminate (mutant S81R, pH 8.5, 37°C) [Li 2012]; 5.3 mM for 8-O-methyl-N-acetylneuraminate (wild-type, pH 8.5, 37°C) [Li 2012]; 6.2 mM for N-glycolylneuraminate (wild-type, pH 8.5, 37°C) [Li 2012]; 7 mM for N-methylglycolylneuraminate (mutant S81R, pH 8.5, 37°C) [Li 2012]; 0.017 mM for CTP (wild-type, pH 7.5, 22°C) [Horsfall 2010]; 0.026 mM for CTP (mutant D211A, pH 7.5, 22°C) [Horsfall 2010]; 0.031 mM for CTP (mutant Q104A, pH 7.5, 22°C) [Horsfall 2010]; 0.04 mM for CTP (mutant Y179A, pH 7.5, 22°C) [Horsfall 2010]; 0.048 mM for CTP (mutant R173A, pH 7.5, 22°C) [Horsfall 2010]; 0.052 mM for CTP (mutant F193A, pH 7.5, 22°C) [Horsfall 2010]; 0.066 mM for N-acetylneuraminate (mutant D211A, pH 7.5, 22°C) [Horsfall 2010]; 0.068 mM for N-acetylneuraminate (wild-type, pH 7.5, 22°C) [Horsfall 2010]; 0.11 mM for N-acetylneuraminate (mutant Y179A, pH 7.5, 22°C) [Horsfall 2010]; 0.15 mM for CTP (mutant F192A, pH 7.5, 22°C) [Horsfall 2010]; 0.27 mM for CTP (mutant N175A, pH 7.5, 22°C) [Horsfall 2010]; 0.29 mM for N-acetylneuraminate (mutant R173A, pH 7.5, 22°C) [Horsfall 2010]; 0.38 mM for N-acetylneuraminate (mutant F192A, pH 7.5, 22°C) [Horsfall 2010]; 0.78 mM for N-acetylneuraminate (mutant F193A, pH 7.5, 22°C) [Horsfall 2010]; 1.6 mM for N-acetylneuraminate (mutant N175A, pH 7.5, 22°C) [Horsfall 2010]; 2.6 mM for N-acetylneuraminate (mutant Q104A, pH 7.5, 22°C) [Horsfall 2010]
kcat in Neisseria meningitidis: 32 s-1 for N-acetylneuraminate (pH 8.5, 37°C) [Gilbert 1997]; 36 s-1 for N-glycolylneuraminate (pH 8.5, 37°C) [Gilbert 1997]; 1.9 s-1 for 8-O-methyl-N-acetylneuraminate (mutant S81R, pH 8.5, 37°C) [Li 2012]; 2.9 s-1 for N-methylglycolylneuraminate (wild-type, pH 8.5, 37°C) [Li 2012]; 3.2 s-1 for N-glycolylneuraminate (wild-type, pH 8.5, 37°C) [Li 2012]; 7.4 s-1 for N-acetylneuraminate (mutant S81R, pH 8.5, 37°C) [Li 2012]; 8.8 s-1 for CTP (mutant S81R, pH 8.5, 37°C) [Li 2012]; 12 s-1 for N-methylglycolylneuraminate (mutant S81R, pH 8.5, 37°C) [Li 2012]; 19 s-1 for N-acetylneuraminate (wild-type, pH 8.5, 37°C) [Li 2012]; 21 s-1 for CTP (wild-type, pH 8.5, 37°C) [Li 2012]; 21 s-1 for 8-O-methyl-N-acetylneuraminate (wild-type, pH 8.5, 37°C) [Li 2012]; 23 s-1 for N-glycolylneuraminate (mutant S81R, pH 8.5, 37°C) [Li 2012]; 0.001 s-1 for CTP (mutant D211A, pH 7.5, 22°C) [Horsfall 2010]; 0.05 s-1 for CTP (mutant Y179A, pH 7.5, 22°C) [Horsfall 2010]; 2.2 s-1 for CTP (mutant Q104A, pH 7.5, 22°C) [Horsfall 2010]; 5 s-1 for CTP (mutant F193A, pH 7.5, 22°C) [Horsfall 2010]; 7 s-1 for CTP (mutant R173A, pH 7.5, 22°C) [Horsfall 2010]; 10.2 s-1 for CTP (wild-type, pH 7.5, 22°C) [Horsfall 2010]; 20 s-1 for CTP (mutant F192A, pH 7.5, 22°C) [Horsfall 2010]; 25 s-1 for CTP (mutant N175A, pH 7.5, 22°C) [Horsfall 2010]
kcat/KM in Neisseria meningitidis: 0.55 mM-1 s-1 for 8-O-methyl-N-acetylneuraminate (wild-type, pH 8.5, 37°C) [Li 2012]; 1.3 mM-1 s-1 for 8-O-methyl-N-acetylneuraminate (mutant S81R, pH 8.5, 37°C) [Li 2012]; 1.6 mM-1 s-1 for N-methylglycolylneuraminate (wild-type, pH 8.5, 37°C) [Li 2012]; 1.7 mM-1 s-1 for N-methylglycolylneuraminate (mutant S81R, pH 8.5, 37°C) [Li 2012]; 3.8 mM-1 s-1 for N-glycolylneuraminate (wild-type, pH 8.5, 37°C) [Li 2012]; 5.9 mM-1 s-1 for N-glycolylneuraminate (mutant S81R, pH 8.5, 37°C) [Li 2012]; 36 mM-1 s-1 for CTP (wild-type, pH 8.5, 37°C) [Li 2012]; 40 mM-1 s-1 for CTP (mutant S81R, pH 8.5, 37°C) [Li 2012]; 74 mM-1 s-1 for N-acetylneuraminate (mutant S81R, pH 8.5, 37°C) [Li 2012]; 86 mM-1 s-1 for N-acetylneuraminate (wild-type, pH 8.5, 37°C) [Li 2012]; 0.0005 mM-1 s-1 for N-acetylneuraminate (mutant Y179A, pH 7.5, 22°C) [Horsfall 2010]; 0.0009 mM-1 s-1 for N-acetylneuraminate (mutant Q104A, pH 7.5, 22°C) [Horsfall 2010]; 0.0013 mM-1 s-1 for CTP (mutant Y179A, pH 7.5, 22°C) [Horsfall 2010]; 0.0063 mM-1 s-1 for N-acetylneuraminate (mutant F193A, pH 7.5, 22°C) [Horsfall 2010]; 0.052 mM-1 s-1 for N-acetylneuraminate (mutant F192A, pH 7.5, 22°C) [Horsfall 2010]; 0.072 mM-1 s-1 for CTP (mutant Q104A, pH 7.5, 22°C) [Horsfall 2010]; 0.09 mM-1 s-1 for CTP (mutant N175A, pH 7.5, 22°C) [Horsfall 2010]; 0.097 mM-1 s-1 for CTP (mutant F193A, pH 7.5, 22°C) [Horsfall 2010]; 0.132 mM-1 s-1 for CTP (mutant F192A, pH 7.5, 22°C) [Horsfall 2010]; 0.143 mM-1 s-1 for CTP (mutant R173A, pH 7.5, 22°C) [Horsfall 2010]; 0.148 mM-1 s-1 for N-acetylneuraminate (wild-type, pH 7.5, 22°C) [Horsfall 2010]; 0.155 mM-1 s-1 for N-acetylneuraminate (mutant N175A, pH 7.5, 22°C) [Horsfall 2010]; 0.23 mM-1 s-1 for N-acetylneuraminate (mutant R173A, pH 7.5, 22°C) [Horsfall 2010]; 0.6 mM-1 s-1 for CTP (wild-type, pH 7.5, 22°C) [Horsfall 2010]
Function in Neisseria meningitidis: physiological function (CMP-sialic acid synthetase is a key enzyme in the biosynthesis of the capsular polysaccharides required for bacterial infection) [Wong 2009]
Localisation in Neisseria meningitidis: soluble [Karwaski 2002]; cytoplasm [Wong 2009]
Variants in Neisseria meningitidis: Q163A (mutant displays improved substrate promiscuity) [Li 2012]; S31R (mutant displays improved substrate promiscuity, catalytic activities for substrates N-glycolylneuraminate, N-methylglycolylneuraminate and 8-O-methyl N-acetyl-neuraminate are improved compared to wild-type) [Li 2012]; D209A (almost complete loss of activity. Residue involved in metal binding) [Horsfall 2010]; D211A (dramatic loss of activity. Residue involved in metal binding) [Horsfall 2010]; F192A (8fold increase on Km value for CTP) [Horsfall 2010]; F193A (3fold increase on Km value for CTP) [Horsfall 2010]; K142A (10000fold reduction in kcat with an insignificant, fourfold, rise in Km for CTP) [Horsfall 2010]; K142A (dramatic loss of activity. Residue involved in metal binding) [Horsfall 2010]; N175A (16fold increases in the Km value for CTP and 23fold for N-acetylneuraminate) [Horsfall 2010]; Q104A (40fold inccrease in Km value for N-acetylneuraminate) [Horsfall 2010]; Q104E (dramatic loss of activity. Residue involved in metal binding) [Horsfall 2010]; Q104L (dramatic loss of activity. Residue involved in metal binding) [Horsfall 2010]; Q104N (dramatic loss of activity. Residue involved in metal binding) [Horsfall 2010]; R173A (38fold increase in Km value for N-acetylneuraminate) [Horsfall 2010]; Y179A (200fold decrease in kcat value) [Horsfall 2010]; D209A (the mutation is detrimental to enzyme function) [Matthews 2020]; D211A (the mutation is detrimental to enzyme function) [Matthews 2020]; E162A (the mutant enzyme shows 14.5% activity compared to the wild type enzyme) [Matthews 2020]; E162Q (the mutant enzyme shows 15.3% activity compared to the wild type enzyme) [Matthews 2020]; R165A (the mutant enzyme shows 0.163% activity compared to the wild type enzyme) [Matthews 2020]
Subunits in Neisseria meningitidis: x * 24892, calculation from nucleotide sequence [Karwaski 2002]; x * 24893, mass spectrometry [Karwaski 2002]; x * 33700, SDS-PAGE [Gilbert 1997]; x * 27313, electrospray mass spectrometry [Gilbert 1997]; homodimer (x-ray crystallography) [Matthews 2020]
Molecular weight in Neisseria meningitidis: 24892 Da (x * 24892, calculation from nucleotide sequence) [Karwaski 2002]; 24893 Da (x * 24893, mass spectrometry) [Karwaski 2002]; 27313 Da (x * 27313, electrospray mass spectrometry) [Gilbert 1997]; 33700 Da (x * 33700, SDS-PAGE) [Gilbert 1997]; 24800 Da (gel filtration) [Mizanur 2008]
pH optimum in Neisseria meningitidis: 8.5 [Mizanur 2008, Li 2012]; 8.5 (inhibition assay) [Wong 2009]
pH range in Neisseria meningitidis: 7.5-9 [Li 2012]
Temperature optimum in Neisseria meningitidis: 37 °C [Mizanur 2008]; 37 °C (inhibition assay) [Wong 2009]
Storage in Neisseria meningitidis: 4°C, 7 months, a magnetic nanoparticle-CSS preparation retains almost 100% activity [Yu 2008]
Crystal structure in Neisseria meningitidis: modeling of the closed conformation. Enzyme forms a dimer complex. Amino acids involved in the Neu5Ac binding pocket are Glu162 and Arg165 from monomer B and Gln104, Ser82, Val86, Tyr179, and Phe192 from monomer A [Li 2012]; ligand-free and sialic acid-bound enzyme, sitting drop vapor diffusion method, using 0.16 M calcium acetate, 0.08 M sodium cacodylate pH 6.5, 14.4% (w/v) PEG 8000, and 20% (v/v) glycerol. Enzyme in complex with Ca2+ and CTP, sitting drop vapor diffusion method, using 0.1 M imidazole pH 8.0, 6% (w/v) PEG 8000, and 0.2 M calcium acetate [Matthews 2020]
Cloning in Neisseria meningitidis: transformation of the CMP-NeuNAc defective Escherichia coli K1 strain EV5 with CMP-NeuNAc synthetase from Neisseria meningitidis can complement the defect in Escherichia coli [Edwards 1992]; high-level expression in Escherichia coli [Karwaski 2002]; expression in Escherichia coli [Gilbert 1997, Li 2012]; the enzyme is subcloned for overexpression in Escherichia coli K12 using the expression vector pKK233-3 [Knorst 2001]
Purification in Neisseria meningitidis: Ni-NTA column chromatography [Matthews 2020]
Application in Neisseria meningitidis: synthesis (since CMP-N-acylneuraminate is unstable and relatively expensive, the enzyme is valuable for the preparative enzymatic synthesis of silylated oligosaccharides) [Karwaski 2002]; medicine (the enzyme is involved in the production of activated sialic acids. Sialic acids are virulence factors in a variety of bacterial species, e.g. Neisseria menigitidis. As such, the identification of the bacterial CMP-NeuAc synthetase active site can serve as a starting point for rational drug design strategies) [Mosimann 2001]; synthesis (the high expressivity of the recombinant production clone, the high catalytic efficiency of the enzyme, and its broad substrate tolerance make this enzyme the preferred catalyst for the enzymatic synthesis of CMP-Neu5Ac) [Knorst 2001]; synthesis (the enzyme is used for preparative synthesis of CMP-sialic acid derivatives in a one-pot two-enzyme system with EC 4.1.3.3 and EC 2.7.7.43) [Yu 2004]
Names used in Neisseria meningitidis: CMP-N-acetylneuraminic acid synthetase [Mizanur 2008]; CSS [Mizanur 2008, Yu 2008, Wong 2009, Li 2012, Matthews 2020]; cytidine 5'-monophosphate N-acetylneuraminic acid synthetase [Mizanur 2008]; CMP-sialic acid synthetase [Yu 2008, Wong 2009, Matthews 2020]; NmCSS [Wong 2009]; CMP-Neu5Ac synthetase [Horsfall 2010]; CNS [Horsfall 2010]

Protein in Mus musculus: Cmas (Q99KK2) [Nakata 2001, Munster 1998, Fujita 2007, Oschlies 2009, Abeln 2017, Urbanek 2020]; recombinant [Fujita 2005]; Cmas (A0A0R4J0B4) [Di 2017]
Natural substrates and products in Mus musculus: CTP + N-acylneuraminate -> diphosphate + CMP-N-acylneuraminate (production of CMP-N-acetylneuraminate is required for the synthesis of sialylated glycoconjugates) [Munster 1998]; CTP + sialic acid -> CMP-sialic acid + diphosphate [Oschlies 2009]; CTP + N-acylneuraminate -> diphosphate + CMP-N-acylneuraminate [Abeln 2017, Di 2017]; CTP + N-acetylneuraminate -> diphosphate + CMP-N-acetylneuraminate [Urbanek 2020]
Substrates and products in Mus musculus: CTP + 2-keto-3-deoxy-D-glycero-D-galacto-nononic acid -> diphosphate + CMP-2-keto-3-deoxy-D-glycero-D-galacto-nononic acid (recombinant enzyme shows 15times lower activity towards 2-keto-3-deoxy-D-glycero-D-galacto-nononic acid than towards N-acetylneuraminate) [Nakata 2001]; CTP + 3-deoxy-D-glycero-D-galacto-nononate -> diphosphate + CMP-3-deoxy-D-glycero-D-galacto-nononate (product: reaction of EC 2.7.7.92) [Nakata 2001]; CTP + N-acetylneuraminic acid -> diphosphate + CMP-N-acetylneuraminic acid [Nakata 2001]; CTP + N-acylneuraminate -> diphosphate + CMP-N-acylneuraminate [Nakata 2001, Munster 1998, Fujita 2007]; CTP + N-acylneuraminate -> diphosphate + CMP-N-acylneuraminate (enzyme shows pronounced specificity for N-acylneuraminate) [Fujita 2005]
KM in Mus musculus: 0.26 mM for N-acetylneuraminic acid (pH 9.0, 25°C) [Nakata 2001]; 0.26 mM for N-acetylneuraminate (pH 9.0, 37°C) [Nakata 2001]; 0.56 mM for 3-deoxy-D-glycero-D-galacto-nononate (pH 9.0, 25°C) [Nakata 2001]; 0.56 mM for 2-keto-3-deoxy-D-glycero-D-galacto-nononic acid (pH 9.0, 37°C) [Nakata 2001]; 0.034 mM for CTP (CMP-sialic acid synthetase) [Oschlies 2009]; 0.042 mM for CTP (N-terminal domain of CMP-sialic acid synthetase) [Oschlies 2009]; 0.043 mM for CTP (N-terminal domain and C-terminal domain of CMP-sialic acid synthetase) [Oschlies 2009]; 0.045 mM for sialic acid (CMP-sialic acid synthetase, substrate N-acetylneuraminic acid) [Oschlies 2009]; 0.063 mM for sialic acid (N-terminal domain and C-terminal domain of CMP-sialic acid synthetase, substrate N-acetylneuraminic acid) [Oschlies 2009]; 0.07 mM for sialic acid (N-terminal domain of CMP-sialic acid synthetase, substrate N-acetylneuraminic acid) [Oschlies 2009]
kcat in Mus musculus: 2.29 s-1 for sialic acid (CMP-sialic acid synthetase, substrate N-acetylneuraminic acid) [Oschlies 2009]; 2.57 s-1 for CTP (CMP-sialic acid synthetase) [Oschlies 2009]; 3.47 s-1 for sialic acid (N-terminal domain and C-terminal domain of CMP-sialic acid synthetase, substrate N-acetylneuraminic acid) [Oschlies 2009]; 3.56 s-1 for sialic acid (N-terminal domain of CMP-sialic acid synthetase, substrate N-acetylneuraminic acid) [Oschlies 2009]; 3.87 s-1 for CTP (N-terminal domain and C-terminal domain of CMP-sialic acid synthetase) [Oschlies 2009]; 3.89 s-1 for CTP (N-terminal domain of CMP-sialic acid synthetase) [Oschlies 2009]
Specific activity in Mus musculus: simple and efficient method for assaying cytidine monophosphate sialic acid synthetase activity using an enzymatic reduced nicotinamide adenine dinucleotide/oxidized nicotinamide adenine dinucleotide converting system [Fujita 2005]
Function in Mus musculus: malfunction (mouse embryonic stem cell (mESC) lines that lack CMP-Sia synthetase (CMAS) and thereby the ability to activate Sia to CMP-Sia show that loss of CMAS activity results in an asialo cell surface accompanied by an increase in glycoconjugates with terminal galactosyl and oligo-LacNAc residues, as well as intracellular accumulation of free Sia. These changes do not impact intracellular metabolites or the morphology and transcriptome of pluripotent mESC lines. Moreover, the capacity of Cmas-/- mESCs for undirected differentiation into embryoid bodies, germ layer formation and even the generation of beating cardiomyocytes provides first and conclusive evidence that pluripotency and differentiation of mESC in vitro can proceed in the absence of (poly)sialoglycans. Genetic ablation of CMAS results in complete loss of cellsurface sialylation with concomitant increase in LacNAc structures. Intracellular Neu5Ac accumulation alters neither associated metabolites nor intracellular glycosylation) [Abeln 2017]; metabolism (the enzyme is involved in the biosynthesis of sialoglycoconjugates in vertebrates, overview) [Abeln 2017]; physiological function (CMAS activity is essential for maintaining cellular homeostasis of sialic acid biosynthesis) [Abeln 2017]; malfunction (cells lacking functional enzyme display increased viability during reovirus infection) [Urbanek 2020]; physiological function (the enzyme gene is required for serotype 3 reovirus binding and infection of microglial cells) [Urbanek 2020]
Localisation in Mus musculus: nucleus [Munster 1998, Di 2017]; cytoplasm [Fujita 2007]; cytoplasm (a small, but significant population of the mouse CMP-sialic acid synthetase is also present in cytoplasm) [Fujita 2007]; nucleus (vertebrate CSS are usually localised in the nucleus due to a nuclear localisation signal, however in mouse a small proportion of CSS is also present in cytoplasm due to two nuclear export signals) [Fujita 2007]; nucleus (mostly localized in nucleus) [Fujita 2007]
Source tissue in Mus musculus: AtT-20 cell [Munster 1998]; embryonic stem cell [Abeln 2017]; BV-2 cell [Urbanek 2020]; microglia [Urbanek 2020]
Post-translational modification in Mus musculus: glycoprotein [Di 2017]
Variants in Mus musculus: K198A (mutant enzyme is active at moderately reduced level) [Fujita 2005]; R199A (inactive mutant protein) [Fujita 2005]; R199A/R202A (inactive mutant protein) [Fujita 2005]; R201A (mutant enzyme is active at moderately reduced level) [Fujita 2005]; R202A (mutant enzyme shows drastically reduced activity) [Fujita 2005]; DELTA408-424 (deletion mutant devoid of the second putative nuclear export signal, by immunofluorescent microscopy it is shown that this deletion mutant has an increased nuclear localisation combined with a decreased cytoplasmic localisation) [Fujita 2007]; DELTA61-69 (deletion mutant devoid of the first putative nuclear export signal, by immunofluorescent microscopy it is shown that is deletion mutant has an increased nuclear localisation combined with a decreased cytoplasmic localisation) [Fujita 2007]; by deletion mutant analysis it is demonstrated that mouse CSS contains two nuclear export signals which regulate the transport of the protein from nucleus towards cytosol [Fujita 2007]; the two nuclear export signals of mouse CSS are conserved among mammals and fish CSSs but they are not present in bacteria or insect CSS [Fujita 2007]; generation of mouse embryonic stem cell (mESC) lines that lack CMP-Sia synthetase (CMAS) and thereby the ability to activate Sia to CMP-Sia, phenotype, overview. The Cmas targeting strategy uses a targeting vector with diphtheria toxin cassette (DT) to increase homologous recombination. Cmas-/- mESC accumulate intracellular Neu5Ac. alpha2,3- and alpha2,6-Sialylated N-glycans are absent in Cmas-/- mESCs [Abeln 2017]
Subunits in Mus musculus: x * 48058, calculation from nucleotide sequence [Munster 1998]; tetramer (dimer of dimers) [Oschlies 2009]; x * 53000, SDS-PAGE [Di 2017]
Molecular weight in Mus musculus: 66000 Da (SDS-PAGE, recombinant thioredoxin fusion protein) [Nakata 2001]; 48058 Da (x * 48058, calculation from nucleotide sequence) [Munster 1998]; 18300 Da (C-terminal domain of CMP-sialic acid synthetase, calculated) [Oschlies 2009]; 26400 Da (N-terminal domain of CMP-sialic acid synthetase, calculated) [Oschlies 2009]; 44400 Da (CMP-sialic acid synthetase, calculated) [Oschlies 2009]; 56600 Da (dimer, N-terminal domain of CMP-sialic acid synthetase, determined by gel filtration) [Oschlies 2009]; 87000 Da (tetramer, C-terminal domain of CMP-sialic acid synthetase, determined by gel filtration) [Oschlies 2009]; 175800 Da (tetramer, CMP-sialic acid synthetase, determined by gel filtration) [Oschlies 2009]
pH optimum in Mus musculus: 8 (activity assay) [Oschlies 2009]
Temperature optimum in Mus musculus: 22 °C (activity assay) [Oschlies 2009]
Crystal structure in Mus musculus: the structure of the C-terminal domain of CMP-sialic acid synthetase is solved to 1.9 A resolution [Oschlies 2009]
Cloning in Mus musculus: expression in Escherichia coli [Nakata 2001]; cloning is achieved by complementation of the Chineses hamster ovary lec32 mutation that causes a deficiency in CMP-N-acetylneuraminate synthetase activity, it also causes polysialic acid to be expressed in the capsule of the CMP-Neu5Ac synthetase negative Escherichia coli mutant EV5 [Munster 1998]; expression in CHO cells or Escherichia coli [Munster 1998]; expressed in CHO cells, HeLa cells, and NIH-3T3 cells [Fujita 2007]; expression in CHO cells [Fujita 2007]; the N-terminal domain, residues 39-267, and the C-terminal domain, residues 267-432, of CMP-sialic acid synthetase, and CMP-sialic acid synthetase, residues 39-432, are cloned into a pET22b-Strep vector [Oschlies 2009]; gene Cmas, quantitative PCR expression analysis [Abeln 2017]; expressed in Drosophila S2 cells or LEC29.Lec32 cells [Di 2017]
Purification in Mus musculus: recombinant proteins are expressed in Escherichia coli BL21DE3 cells and purified by affinity chromatography utilizing the StrepII-Tag, further purified on a Superdex 200 HR 10/30 columnn [Oschlies 2009]
Names used in Mus musculus: CMP-Sia synthetase [Fujita 2005, Abeln 2017, Di 2017]; CSS [Fujita 2005, Fujita 2007, Oschlies 2009, Di 2017]; cytidine monophosphate sialic acid synthetase [Fujita 2005]; CMP-sialic acid synthetase [Fujita 2007, Oschlies 2009, Di 2017]; mCSS [Fujita 2007]; cytidine monophosphate-sialic acid synthetase [Oschlies 2009]; CMAS [Abeln 2017, Urbanek 2020]; CMP-Neu5Ac synthetase [Di 2017]; CMP-SA synthase [Urbanek 2020]; cytidine monophosphate N-acetylneuraminic acid synthetase [Urbanek 2020]

References:
[Edwards 1992] Edwards, U.; Frosch, M. Sequence and functional analysis of the cloned Neisseria meningitidis CMP neunac synthetase (1992), FEMS Microbiol. Lett., 96, 161-166.
[Karwaski 2002] Karwaski, M.F.; Wakarchuk, W.W.; Gilbert, M. High-level expression of recombinant Neisseria CMP-sialic acid synthetase in Escherichia coli (2002), Protein Expr. Purif., 25, 237-240.
[Nakata 2001] Nakata, D.; Munster, A.K.; Gerardy-Schahn, R.; Aoki, N.; Matsuda, T.; Kitajima, K. Molecular cloning of a unique CMP-sialic acid synthetase that effectively utilizes both deaminoneuraminic acid (KDN) and N-acetylneuraminic acid (Neu5Ac) as substrates (2001), Glycobiology, 11, 685-692.
[Munster 1998] Munster, A.K.; Eckhardt, M.; Potvin, B.; Muhlenhoff, M.; Stanley, P.; Gerardy-Schahn, R. Mammalian cytidine 5'-monophosphate N-acetylneuraminic acid synthetase: a nuclear protein with evolutionarily conserved structural motifs (1998), Proc. Natl. Acad. Sci. USA, 95, 9140-9145.
[Gilbert 1997] Gilbert, M.; Watson, D.C.; Wakarchuk, W.W. Purification and characterization of the recombinant CMP-sialic acid synthetase from Neisseria meningitidis (1997), Biotechnol. Lett., 19, 417-420.
[Mosimann 2001] Mosimann, S.C.; Gilbert, M.; Dombroswki, D.; To, R.; Wakarchuk, W.; Strynadka, N.C. Structure of a sialic acid-activating synthetase, CMP-acylneuraminate synthetase in the presence and absence of CDP (2001), J. Biol. Chem., 276, 8190-8196.
[Knorst 2001] Knorst, M.; Fessner, W.D. CMP-sialate synthetase from Neisseria meningitidis - overexpression and application to the synthesis of oligosaccharides containing modified sialic acids (2001), Adv. Synth. Catal., 343, 698-710.
[Bravo 2003] Bravo, I.G.; Reglero, A. The cytidylyltransferases family: properties, kinetics, genomic and phylogeny: The cytidylyltransferases family: properties, kinetics, genomic and phylogeny (2003), Recent Res. Devel. Biochem., 4, 223-254.
[Fujita 2005] Fujita, A.; Sato, C.; Munster-Kuhnel, A.K.; Gerardy-Schahn, R.; Kitajima, K. Development of a simple and efficient method for assaying cytidine monophosphate sialic acid synthetase activity using an enzymatic reduced nicotinamide adenine dinucleotide/oxidized nicotinamide adenine dinucleotide converting system (2005), Anal. Biochem., 337, 12-21.
[Yu 2004] Yu, H.; Karpel, R.; Chen, X. Chemoenzymatic synthesis of CMP-sialic acid derivatives by a one-pot two-enzyme system: comparison of substrate flexibility of three microbial CMP-sialic acid synthetases (2004), Bioorg. Med. Chem., 12, 6427-6435.
[Fujita 2007] Fujita, A.; Sato, C.; Kitajima, K. Identification of the nuclear export signals that regulate the intracellular localization of the mouse CMP-sialic acid synthetase (2007), Biochem. Biophys. Res. Commun., 355, 174-180.
[Mizanur 2008] Mizanur, R.M.; Pohl, N.L. Bacterial CMP-sialic acid synthetases: production, properties, and applications (2008), Appl. Microbiol. Biotechnol., 80, 757-765.
[Yu 2008] Yu, C.C.; Lin, P.C.; Lin, C.C. Site-specific immobilization of CMP-sialic acid synthetase on magnetic nanoparticles and its use in the synthesis of CMP-sialic acid (2008), Chem. Commun. (Camb. ), 21, 1308-1310.
[Oschlies 2009] Oschlies, M.; Dickmanns, A.; Haselhorst, T.; Schaper, W.; Stummeyer, K.; Tiralongo, J.; Weinhold, B.; Gerardy-Schahn, R.; von Itzstein, M.; Ficner, R.; Muenster-Kuehnel, A.K. A C-terminal phosphatase module conserved in vertebrate CMP-sialic acid synthetases provides a tetramerization interface for the physiologically active enzyme (2009), J. Mol. Biol., 393, 83-97.
[Wong 2009] Wong, J.H.; Sahni, U.; Li, Y.; Chen, X.; Gervay-Hague, J. Synthesis of sulfone-based nucleotide isosteres: identification of CMP-sialic acid synthetase inhibitors (2009), Org. Biomol. Chem., 7, 27-29.
[Li 2012] Li, Y.; Yu, H.; Cao, H.; Muthana, S.; Chen, X. Pasteurella multocida CMP-sialic acid synthetase and mutants of Neisseria meningitidis CMP-sialic acid synthetase with improved substrate promiscuity (2012), Appl. Microbiol. Biotechnol., 93, 2411-2423.
[Horsfall 2010] Horsfall, L.E.; Nelson, A.; Berry, A. Identification and characterization of important residues in the catalytic mechanism of CMP-Neu5Ac synthetase from Neisseria meningitidis (2010), FEBS J., 277, 2779-2790.
[Matthews 2020] Matthews, M.M.; McArthur, J.B.; Li, Y.; Yu, H.; Chen, X.; Fisher, A.J. Catalytic cycle of Neisseria meningitidis CMP-sialic acid synthetase illustrated by high-resolution protein crystallography (2020), Biochemistry, 59, 3157-3168 .
[Abeln 2017] Abeln, M.; Borst, K.M.; Cajic, S.; Thiesler, H.; Kats, E.; Albers, I.; Kuhn, M.; Kaever, V.; Rapp, E.; Muenster-Kuehnel, A.; Weinhold, B. Sialylation is dispensable for early murine embryonic development in vitro (2017), ChemBioChem, 18, 1305-1316 .
[Di 2017] Di, W.; Fujita, A.; Hamaguchi, K.; Delannoy, P.; Sato, C.; Kitajima, K. Diverse subcellular localizations of the insect CMP-sialic acid synthetases (2017), Glycobiology, 27, 329-341 .
[Urbanek 2020] Urbanek, K.; Sutherland, D.M.; Orchard, R.C.; Wilen, C.B.; Knowlton, J.J.; Aravamudhan, P.; Taylor, G.M.; Virgin, H.W.; Dermody, T.S. Cytidine monophosphate N-acetylneuraminic acid synthetase and solute carrier family 35 member A1 are required for reovirus binding and infection (2020), J. Virol., 95, e01571-20 .